Reactions with no subsystem in Pseudomonas aeruginosa PAO1 (part 1 of 2)
Subsystem of Published model iMO1056, a genome-scale metabolic model of Pseudomonas aeruginosa PAO1. It holds 261 reactions and 303 genes.

reaction | equation | compartment | EC | gene rule | PMID
2-deoxy-D-gluconate 3-dehydrogenase | 2-Deoxy-D-gluconate + NAD+ → 3-Dehydro-2-deoxy-D-gluconate + H+ + NADH | cytosol | - | atuG [PA2892] or PA4098 or PA4079 or rhlG [PA3387] | -
2-Nitropropane Dioxygenase | 2 2-Nitropropane + O2 ⇌ 2 Acetone + 2 H+ + 2 Nitrite | cytosol | - | PA1024 | -
assimilatory nitrite reductase | 4 H+ + 3 NADH + Nitrite → H2O + 3 NAD+ + Ammonium hydroxide | cytosol | - | nirB [PA1781] and nirD [PA1780] | -
NH4OH dissociation | H+ + Ammonium hydroxide ⇌ H2O + Ammonium | cytosol | - | - | -
3-aminopropanaldehyde dehydrogenase | 3-aminopropanaldehyde + H2O + NAD+ → beta-Alanine + H+ + NADH | cytosol | - | PA5312 | -
beta-alanine--pyruvate transaminase | L-Alanine + Malonate semialdehyde ⇌ beta-Alanine + Pyruvate | cytosol | - | PA0132 | -
Biomass reaction for E coli precursor (core) growth | 1.5 3-Phospho-D-glycerate + 3.7 Acetyl-CoA + 1.1 2-Oxoglutarate + 41.3 ATP + 0.4 D-Erythrose 4-phosphate + 0.1 D-Fructose 6-phosphate + 0.1 Glyceraldehyde 3-phosphate + 0.2 D-Glucose 6-phosphate + 3.5 NAD+ + 18.2 NADPH + 1.8 Oxaloacetate + 0.5 Phosphoenolpyruvate + 2.8 Pyruvate + 0.9 alpha-D-Ribose 5-phosphate → 41.3 ADP + 3.7 CoA + 9 H+ + 3.5 NADH + 18.2 NADP+ + 41.3 Phosphate | cytosol | - | - | - Closed in the default model.
2-aminoethylphosphonate:pyruvate aminotransferase | (2-Aminoethyl)phosphonate + Pyruvate ⇌ L-Alanine + Phosphonoacetaldehyde | cytosol | - | phnW [PA1310] | -
Pseudomonas biomass w/ heme | 0.045754 5-Methyltetrahydrofolate + 0.007686 Pseudomonas aeruginosa LPS core + KDO2-lipidA + 4.5e-05 Acetyl-CoA + 0.446559 L-Alanine + 0.000915 AMP + 0.25714 L-Arginine + 0.20955 L-Asparagine + 0.20955 L-Aspartate + 41.8483 ATP + 9.6e-05 cardiolipin + 5e-06 CoA + 0.1153 CTP + 0.079612 L-Cysteine + 0.022602 dATP + 0.023243 dCTP + 0.023243 dGTP + 0.022602 dTTP + 4.5e-05 FAD + 0.22877 L-Glutamine + 0.22877 L-Glutamate + 0.532577 Glycine + 0.140922 Glycogen C6H10O5 + 0.185761 GTP + 41.6918 H2O + 0.082357 L-Histidine + 0.252562 L-Isoleucine + 0.391654 L-Leucine + 0.298316 L-Lysine + 0.133601 L-Methionine + 0.001967 NAD+ + 4.5e-05 NADH + 0.000118 NADP+ + 0.000366 NADPH + 0.001462 phosphatidylethanolamine + 0.025256 Peptidoglycan subunit of Escherichia coli + 0.000353 phosphatidylglycerol + 0.161054 L-Phenylalanine + 1e-06 Protoheme + 0.192166 L-Proline + 3.9e-05 phosphatidylserine + 0.032027 Putrescine + 0.18759 L-Serine + 0.006405 Spermidine + 2e-06 Succinyl-CoA + 0.220534 L-Threonine + 0.049414 L-Tryptophan + 0.119875 L-Tyrosine + 0.002745 UDPglucose + 0.124451 UTP + 0.367862 L-Valine → 41.6918 ADP + 41.6914 H+ + 41.6936 Phosphate + 0.668191 Diphosphate | cytosol | - | - | -
alanine racemase (irreversible) | L-Alanine → D-Alanine | cytosol | - | dadX [PA5302] | -
D-amino acid oxidase | D-Alanine + H2O + O2 → Hydrogen peroxide + Ammonium + Pyruvate | cytosol | - | PA0534 or PA1489 or PA1567 or PA3456 or PA5309 or PA4548 or PA1028 or PA1918 or dauA [PA3863] or hcnC [PA2195] or PA1267 or PA1565 or PA3424 or PA5145 or PA2776 | -
cystathionine b-lyase reversible | L-Cystathionine + H2O ⇌ L-Homocysteine + Ammonium + Pyruvate | cytosol | - | PA0400 | -
glycine betaine transmethylase | Glycine betaine + L-Homocysteine ⇌ N,N-Dimethylglycine + L-Methionine | cytosol | - | gbt [PA3082] | -
tyrosine transaminase | 2-Oxoglutarate + L-Methionine ⇌ 2-keto-4-methylthiobutyrate + L-Glutamate | cytosol | - | phhC [PA0870] or PA3139 | -
2-keto-4-methylthiobutyrate transamination | 2-keto-4-methylthiobutyrate + L-Tyrosine → 3-(4-hydroxyphenyl)-2-oxopropanoate + L-Methionine | cytosol | - | PA3139 | -
2-keto-4-methylthiobutyrate transamination | 2-keto-4-methylthiobutyrate + L-Glutamine → 4-carbamoyl-2-oxobutanate + L-Methionine | cytosol | - | PA3139 | -
L-2,4-diaminobutyrate:2-ketoglutarate 4-aminotransferase, PvdH | L-2,4-Diaminobutanoate + 2-Oxoglutarate ⇌ L-Aspartate 4-semialdehyde + L-Glutamate | cytosol | - | pvdH [PA2413] | -
Glutamine transaminase | L-Glutamate + Pyridoxal 5'-phosphate → 2-Oxoglutarate + Pyridoxamine 5'-phosphate | cytosol | - | glyA2 [PA2444] or glyA1 [PA5415] | -
delta-aminovalerate aminotransferase | 2-Oxoglutarate + delta-aminovalerate → L-Glutamate + glutarate semialdehyde + 2 H+ | cytosol | - | - | -
aspartate transaminase | 2-Oxoglutarate + L-Aspartate ⇌ L-Glutamate + Oxaloacetate | cytosol | - | aruH [PA4976] | -
glutamate-cysteine ligase | ATP + L-Cysteine + L-Glutamate → ADP + gamma-L-Glutamyl-L-cysteine + H+ + Phosphate | cytosol | - | gshA [PA5203] | -
oxaloacetate decarboxylase; | H+ + Oxaloacetate → CO2 + Pyruvate | cytosol | - | PA5435 | -
glutarate-semialdehyde dehydrogenase | glutarate semialdehyde + H2O + NAD+ → Glutarate + 2 H+ + NADH | cytosol | - | - | -
glutaryl-coa synthetase | ATP + CoA + Glutarate → ADP + Glutaryl-CoA + Phosphate | cytosol | - | - | -
glutaryl-CoA dehydrogenase | FAD + Glutaryl-CoA + H+ → trans-But-2-enoyl-CoA + CO2 + FADH2 | cytosol | - | gcdH [PA0447] | -
2-oxoglutarate dehydrogenase | 2-Oxoglutarate + CoA + NAD+ → CO2 + NADH + Succinyl-CoA | cytosol | - | lpd3 [PA4829] and sucA [PA1585] and sucB [PA1586] | -
3-oxoadipate CoA-transferase | 3-Oxoadipate + Succinyl-CoA ⇌ 3-Oxoadipyl-CoA + Succinate | cytosol | - | dhcA [PA1999] and dhcB [PA2000] | -
3-oxoadipyl-CoA thiolase | CoA + 3-Oxoadipyl-CoA → Acetyl-CoA + Succinyl-CoA | cytosol | - | pcaF [PA0228] | -
acetyl-CoA C-acetyltransferase | 2 Acetyl-CoA → Acetoacetyl-CoA + CoA | cytosol | - | atoB [PA2001] | -
acetyl-CoA C-acyltransferase (2-Methyl-3-acetoacetyl-CoA) | 2-Methyl-3-acetoacetyl-CoA + CoA ⇌ Acetyl-CoA + Propanoyl-CoA | cytosol | - | PA1736 | -
acetyl-CoA carboxylase | Acetyl-CoA + ATP + Bicarbonate ⇌ ADP + H+ + Malonyl-CoA + Phosphate | cytosol | - | accA [PA3639] and accB [PA4847] and accC [PA4848] and accD [PA3112] | -
Acetyl-CoA:L-homoserine O-acetyltransferase | Acetyl-CoA + L-Homoserine ⇌ O-Acetyl-L-homoserine + CoA | cytosol | - | metX [PA0390] | -
O-acetylhomoserine lysase (L-cysteine) | O-Acetyl-L-homoserine + L-Cysteine → Acetate + L-Cystathionine + H+ | cytosol | - | PA0400 | -
phosphotransacetylase | Acetyl-CoA + Phosphate → Acetyl phosphate + CoA | cytosol | - | pta [PA0835] | -
8-amino-7-oxononanoate synthase | L-Alanine + H+ + Pimeloyl-CoA ⇌ 8-Amino-7-oxononanoate + CO2 + CoA | cytosol | - | bioF [PA0501] | -
adenosylmethionine-8-amino-7-oxononanoate transaminase | 8-Amino-7-oxononanoate + S-Adenosyl-L-methionine ⇌ S-Adenosyl-4-methylthio-2-oxobutanoate + 7,8-Diaminononanoate | cytosol | - | bioA [PA0420] | -
dethiobiotin synthase | ATP + CO2 + 7,8-Diaminononanoate ⇌ ADP + Dethiobiotin + 3 H+ + Phosphate | cytosol | - | bioD [PA0504] | -
Pseudomonas aeruginosa LPS lumped L-ala and CONH2 addition reaction | Pseudomonas aeruginosa LPS core precursor 7 + KDO2-lipidA + L-Alanine + Carbamoyl phosphate → Pseudomonas aeruginosa LPS core + KDO2-lipidA + H2O + Phosphate | cytosol | - | - | -
Pseudomonas aeruginosa LPS A-band synthesis | Pseudomonas aeruginosa LPS core + KDO2-lipidA + Rha-(a1,2)-Rha-(a1,3)-Rha-(a1,3)-Rha-(a1,3)-N-acetylglucosamine pyrophosphorylundecaprenol → Pseudomonas aeruginosa A-band lipopolysaccharide + Undecaprenyl diphosphate | cytosol | - | - | -
Pseudomonas aeruginosa LPS B band synthesis | Pseudomonas aeruginosa LPS core + KDO2-lipidA + Man(2NAc3N)(3,-CH3C=NH)A-(beta1,4)-Man(2NAc3NAc)A-(beta1,3)-Fuc2NAc-PP-Undecaprenyl → Pseudomonas aeruginosa B-band lipopolysaccharide + Undecaprenyl diphosphate | cytosol | - | wzx [PA3153] and wzy [PA3154] and wzz [PA3160] | -
2-phosphonoacetaldehyde hydrolase | H2O + Phosphonoacetaldehyde → Acetaldehyde + Phosphate | cytosol | - | phnX [PA1311] | -
alcohol dehydrogenase (ethanol, ubq8) | Ethanol + Ubiquinone-8 ⇌ Acetaldehyde + Ubiquinol-8 | cytosol | - | adhA [PA5427] or (exaA [PA1982] and exaB [PA1983]) | -
glycine hydroxymethyltransferase | Acetaldehyde + Glycine → L-Threonine | cytosol | - | glyA1 [PA5415] or glyA2 [PA2444] or glyA3 [PA4602] | -
Threonine dehydrogenase | CoA + L-Threonine → Acetyl-CoA + Glycine + H2 | cytosol | - | PA2188 or PA4097 or fdhA [PA5421] or PA2119 or PA2158 or PA4153 | -
glycine hydroxymethyltransferase | L-Serine + 5,6,7,8-Tetrahydrofolate ⇌ Glycine + H2O + 5,10-Methylenetetrahydrofolate | cytosol | - | glyA1 [PA5415] or glyA2 [PA2444] or glyA3 [PA4602] | -
carboxyphosphonoenolpyruvate phosphonomutase | 1-Carboxyvinyl carboxyphosphonate + 0.5 H2 → 3-(Hydrohydroxyphosphoryl)pyruvate + CO2 | cytosol | - | prpB [PA0796] | -
3-demethylubiquinone-9 3-methyltransferase | 3-Demethylubiquinone-9 + S-Adenosyl-L-methionine ⇌ S-Adenosyl-L-homocysteine + H+ + ubiquinone-9 | cytosol | - | ubiG [PA3171] | -
3-hydroxybutyrate dehydrogenase | (R)-3-Hydroxybutanoate + NAD+ ⇌ Acetoacetate + H+ + NADH | cytosol | - | bdhA [PA2003] | -
acetoacetyl-CoAsynthetase | Acetoacetate + ATP + CoA → Acetoacetyl-CoA + AMP + Diphosphate | cytosol | - | PA1997 | -
4a-hydroxytetrahydrobiopterin dehydratase; | (6R)-6-(L-erythro-1,2-Dihydroxypropyl)-5,6,7,8-tetrahydro-4a-hydroypterin ⇌ (6R)-6-(L-erythro-1,2-Dihydroxypropyl)-7,8-dihydro-6H-pterin + H2O | cytosol | - | phhB [PA0871] | -
4-hydroxyphenylacetate 3-monooxygenase | 4-Hydroxyphenylacetate + H+ + NADH + O2 ⇌ 3,4-Dihydroxyphenylacetate + H2O + NAD+ | cytosol | - | hpaA [PA4091] and hpaC [PA4092] | -
homoprotocatechuate 2,3-dioxygenase | 3,4-Dihydroxyphenylacetate + O2 ⇌ 5-Carboxymethyl-2-hydroxymuconate semialdehyde + 2 H+ | cytosol | - | hpcB [PA4124] | -
5-carboxy-2-hydroxymuconate semialdehyde dehydrogenase | 5-Carboxymethyl-2-hydroxymuconate semialdehyde + H2O + NAD+ ⇌ 5-Carboxymethyl-2-hydroxymuconate + H+ + NADH | cytosol | - | hpcC [PA4123] | -
Acyl-[acyl-carrier-protein]:malonyl-[acyl-carrier-protein] C-acyltransferase (decarboxylating) | Acetyl-ACP + H+ + Malonyl-[acyl-carrier protein] → acyl carrier protein + Acetoacetyl-ACP + CO2 | cytosol | - | PA5174 or fabF1 [PA2965] or fabB [PA1609] | -
(3R)-3-Hydroxybutanoyl-[acyl-carrier protein]:NADP+ oxidoreductase | Acetoacetyl-ACP + H+ + NADPH → (3R)-3-Hydroxybutanoyl-[acyl-carrier protein] + NADP+ | cytosol | - | (PA1827 or PA4148 or PA4162 or PA3106 or PA3106 or PA4786 or PA5524) or fabG [PA2967] | -
(3R)-3-Hydroxybutanoyl-[acyl-carrier-protein] hydro-lyase | (3R)-3-Hydroxybutanoyl-[acyl-carrier protein] → But-2-enoyl-[acyl-carrier protein] + H2O | cytosol | - | fabA [PA1610] or fabZ [PA3645] | -
Butyryl-[acyl-carrier protein]:malonyl-CoA C-acyltransferase | But-2-enoyl-[acyl-carrier protein] + H+ + NADH → Butyryl-[acyl-carrier protein] + NAD+ | cytosol | - | fabI [PA1806] | -
Butyryl-[acyl-carrier protein]:malonyl-[acyl-carrier-protein]C-acyltransferase (decarboxylating) | Butyryl-[acyl-carrier protein] + H+ + Malonyl-[acyl-carrier protein] → 3-Oxohexanoyl-[acyl-carrier protein] + acyl carrier protein + CO2 | cytosol | - | fabB [PA1609] | -
(3R)-3-Hydroxyhexanoyl-[acyl-carrier-protein]:NADP+ oxidoreductase | 3-Oxohexanoyl-[acyl-carrier protein] + H+ + NADPH → (R)-3-Hydroxyhexanoyl-[acp] + NADP+ | cytosol | - | fabG [PA2967] or (PA1827 or PA4148 or PA4162 or PA3106 or PA3106 or PA4786 or PA5524) | -
(3R)-3-Hydroxybutanoyl-[acyl-carrier-protein] hydro-lyase | (R)-3-Hydroxyhexanoyl-[acp] → trans-Hex-2-enoyl-[acp] + H2O | cytosol | - | fabA [PA1610] or fabZ [PA3645] | -
Hexanoyl-[acyl-carrier protein]:malonyl-CoA C-acyltransferase | trans-Hex-2-enoyl-[acp] + H+ + NADH → Hexanoyl-[acyl-carrier protein] + NAD+ | cytosol | - | fabI [PA1806] | -
Hexanoyl-[acyl-carrier protein]:malonyl-[acyl-carrier-protein] C-acyltransferase | H+ + Hexanoyl-[acyl-carrier protein] + Malonyl-[acyl-carrier protein] → 3-Oxooctanoyl-[acyl-carrier protein] + acyl carrier protein + CO2 | cytosol | - | fabB [PA1609] | -
(3R)-3-Hydroxyoctanoyl-[acyl-carrier-protein]:NADP+ oxidoreductase | 3-Oxooctanoyl-[acyl-carrier protein] + H+ + NADPH → (R)-3-Hydroxyoctanoyl-[acyl-carrier protein] + NADP+ | cytosol | - | fabG [PA2967] or (PA1827 or PA4148 or PA4162 or PA3106 or PA3106 or PA4786 or PA5524) | -
((3R)-3-Hydroxybutanoyl-[acyl-carrier-protein] hydro-lyase | (R)-3-Hydroxyoctanoyl-[acyl-carrier protein] → trans-Oct-2-enoyl-[acp] + H2O | cytosol | - | fabA [PA1610] or fabZ [PA3645] | -
Octanoyl-[acyl-carrier protein]:malonyl-CoA C-acyltransferase | trans-Oct-2-enoyl-[acp] + H+ + NADH → NAD+ + Octanoyl-[acyl-carrier protein] | cytosol | - | fabI [PA1806] | -
Octanoyl-[acyl-carrier protein]:malonyl-[acyl-carrier-protein]   C-acyltransferase (decarboxylating) | H+ + Malonyl-[acyl-carrier protein] + Octanoyl-[acyl-carrier protein] → 3-Oxodecanoyl-[acyl-carrier protein] + acyl carrier protein + CO2 | cytosol | - | fabB [PA1609] | -
(3R)-3-Hydroxydecanoyl-[acyl-carrier-protein]:NADP+ oxidoreductase | 3-Oxodecanoyl-[acyl-carrier protein] + H+ + NADPH → (3R)-3-Hydroxydecanoyl-[acyl-carrier protein] + NADP+ | cytosol | - | rhlG [PA3387] or (PA1827 or PA4148 or PA4162 or PA3106 or PA3106 or PA4786 or PA5524) or fabG [PA2967] | -
(3R)-3-Hydroxybutanoyl-[acyl-carrier-protein] hydro-lyase | (3R)-3-Hydroxydecanoyl-[acyl-carrier protein] → trans-Dec-2-enoyl-[acyl-carrier protein] + H2O | cytosol | - | fabZ [PA3645] or fabA [PA1610] | -
Decanoyl-[acyl-carrier protein]:malonyl-CoA  C-acyltransferase | trans-Dec-2-enoyl-[acyl-carrier protein] + H+ + NADH → Decanoyl-[acyl-carrier protein] + NAD+ | cytosol | - | fabI [PA1806] | -
Decanoyl-[acyl-carrier protein]:malonyl-[acyl-carrier-protein] C-acyltransferase | Decanoyl-[acyl-carrier protein] + H+ + Malonyl-[acyl-carrier protein] → 3-Oxododecanoyl-[acyl-carrier protein] + acyl carrier protein + CO2 | cytosol | - | fabB [PA1609] | -
3R)-3-Hydroxydodecanoyl-[acyl-carrier-protein]:NADP+ oxidoreductase | 3-Oxododecanoyl-[acyl-carrier protein] + H+ + NADPH → (R)-3-Hydroxydodecanoyl-[acyl-carrier protein] + NADP+ | cytosol | - | fabG [PA2967] or (PA1827 or PA4148 or PA4162 or PA3106 or PA3106 or PA4786 or PA5524) | -
(3R)-3-Hydroxybutanoyl-[acyl-carrier-protein] hydro-lyase | (R)-3-Hydroxydodecanoyl-[acyl-carrier protein] → trans-Dodec-2-enoyl-[acyl-carrier protein] + H2O | cytosol | - | fabZ [PA3645] or fabA [PA1610] | -
Dodecanoyl-[acyl-carrier protein]: malonyl-CoA  C-acyltransferase | trans-Dodec-2-enoyl-[acyl-carrier protein] + H+ + NADH → Dodecanoyl-ACP (n-C12:0ACP) + NAD+ | cytosol | - | fabI [PA1806] | -
S-2-hydroxylauroyl-ACP synthase | Dodecanoyl-ACP (n-C12:0ACP) + 0.5 O2 → 2-hydroxydodecanoyl-[acyl-carrier protein] | cytosol | - | lpxO1 [PA4512] or lpxO2 [PA0936] | -
Pseudomonas Lipid A Reaction | 2-hydroxydodecanoyl-[acyl-carrier protein] + Pseudomonas aeruginosa Lipid A precursor + Dodecanoyl-ACP (n-C12:0ACP) → 2 acyl carrier protein + Pseudomonas aeruginosa Lipid A | cytosol | - | PA0011 or PA3242 | -
3-deoxy-D-manno-octulosonic acid transferase | Pseudomonas aeruginosa Lipid A + CMP-3-deoxy-D-manno-octulosonate → Pseudomonas aeruginosa KDO-lipidA + CMP + H+ | cytosol | - | waaA [PA4988] | -
3-deoxy-D-manno-octulosonic acid transferase | Pseudomonas aeruginosa KDO-lipidA + CMP-3-deoxy-D-manno-octulosonate → Pseudomonas aeruginosa KDO2-lipidA + CMP + H+ | cytosol | - | waaA [PA4988] | -
heptosyltransferase I | Pseudomonas aeruginosa KDO2-lipidA + ADP-L-glycero-D-manno-heptose → Pseudomonas aeruginosa LPS core precursor 1 + KDO2-lipidA + ADP | cytosol | - | waaC [PA5011] | -
heptosyltransferase II | Pseudomonas aeruginosa LPS core precursor 1 + KDO2-lipidA + ADP-L-glycero-D-manno-heptose → Pseudomonas aeruginosa LPS core precursor 2 + KDO2-lipidA + ADP | cytosol | - | waaF [PA5012] | -
alpha 1,3-glucosyltransferase | Pseudomonas aeruginosa LPS core precursor 2 + KDO2-lipidA + UDPgalactose → Pseudomonas aeruginosa LPS core precursor 3 + KDO2-lipidA + UDP | cytosol | - | waaG [PA5010] | -
alpha 1,3-glucosyltransferase | Pseudomonas aeruginosa LPS core precursor 3 + KDO2-lipidA + 3 UDPglucose → Pseudomonas aeruginosa LPS core precursor 4 + KDO2-lipidA + 3 UDP | cytosol | - | waaG [PA5010] | -
L-rhamnotransferase | Pseudomonas aeruginosa LPS core precursor 4 + KDO2-lipidA + 2 dTDP-6-deoxy-L-mannose → Pseudomonas aeruginosa LPS core precursor 5 + KDO2-lipidA + 2 dTDP | cytosol | - | - | -
b-D-glucosyltransferase | Pseudomonas aeruginosa LPS core precursor 5 + KDO2-lipidA + UDPglucose → Pseudomonas aeruginosa LPS core precursor 6 + KDO2-lipidA + UDP | cytosol | - | waaG [PA5010] | -
Pseudomonas aeruginosa LPS lumped 2,4,and 6 heptokinases | Pseudomonas aeruginosa LPS core precursor 6 + KDO2-lipidA + 3 ATP → Pseudomonas aeruginosa LPS core precursor 7 + KDO2-lipidA + 3 ADP + 3 H+ | cytosol | - | waaP [PA5009] and PA5008 | -
Dodecanoyl-[acyl-carrier-protein]:malonyl-[acyl-carrier-protein]  C-acyltransferase | Dodecanoyl-ACP (n-C12:0ACP) + H+ + Malonyl-[acyl-carrier protein] → 3-Oxotetradecanoyl-[acyl-carrier protein] + acyl carrier protein + CO2 | cytosol | - | fabB [PA1609] | -
3R)-3-Hydroxytetradecanoyl-[acyl-carrier-protein]:NADP+ oxidoreductase | 3-Oxotetradecanoyl-[acyl-carrier protein] + H+ + NADPH → (3R)-3-Hydroxytetradecanoyl-[acyl-carrier protein] + NADP+ | cytosol | - | fabG [PA2967] | -
(3R)-3-Hydroxypalmitoyl-[acyl-carrier-protein] hydro-lyase | (3R)-3-Hydroxytetradecanoyl-[acyl-carrier protein] → H2O + Tetradecenoyl-ACP (n-C14:1ACP) | cytosol | - | fabA [PA1610] or fabZ [PA3645] | -
Myristoyl-[acyl-carrier protein] synthase | H+ + NADH + Tetradecenoyl-ACP (n-C14:1ACP) → Myristoyl-ACP (n-C14:0ACP) + NAD+ | cytosol | - | fabI [PA1806] | -
S-2-hydroxymyristoyl-ACP synthase | Myristoyl-ACP (n-C14:0ACP) + 0.5 O2 → S-2-hydroxymyristoyl-[acyl-carrier protein] | cytosol | - | lpxO1 [PA4512] or lpxO2 [PA0936] | -
Tetradecanoyl-[acyl-carrier-protein]:malonyl-[acyl-carrier-protein]  C-acyltransferase | H+ + Malonyl-[acyl-carrier protein] + Myristoyl-ACP (n-C14:0ACP) → 3-Oxohexadecanoyl-[acp] + acyl carrier protein + CO2 | cytosol | - | fabB [PA1609] | -
(3R)-3-Hydroxypalmitoyl-[acyl-carrier-protein]:NADP+ oxidoreductase | 3-Oxohexadecanoyl-[acp] + H+ + NADPH → (3R)-3-Hydroxypalmitoyl-[acyl-carrier protein] + NADP+ | cytosol | - | fabG [PA2967] | -
(3R)-3-Hydroxypalmitoyl-[acyl-carrier-protein] hydro-lyase | (3R)-3-Hydroxypalmitoyl-[acyl-carrier protein] → H2O + Hexadecenoyl-ACP (n-C16:1ACP) | cytosol | - | fabA [PA1610] or fabZ [PA3645] | -
1,2-diacyl-sn-glycerol 3-phosphate synthesis | 0.51 trans-Octadec-2-enoyl-[acyl-carrier-protein] + 0.5 sn-Glycerol 3-phosphate + 0.13 Hexadecenoyl-ACP (n-C16:1ACP) + 0.03 Octadecanoyl-ACP (n-C18:0ACP) + 0.33 Palmitoyl-ACP (n-C16:0ACP) → 0.01 1,2-Diacyl-sn-glycerol 3-phosphate + acyl carrier protein | cytosol | - | lptA [PA0005] and plsB [PA3673] | -
phosphatidate cytidylyltransferase reversible | 0.02 1,2-Diacyl-sn-glycerol 3-phosphate + CTP + H+ ⇌ 0.02 CDPdiacylglycerol + Diphosphate | cytosol | - | cdsA [PA3651] | -
CDPdiacylglycerol:sn-glycerol-3-phosphate 3-phosphatidyltransferase reversible | 0.02 CDPdiacylglycerol + sn-Glycerol 3-phosphate ⇌ CMP + H+ + 0.02 phosphatidylglycerophosphate | cytosol | - | pgsA [PA2584] | -
Phosphatidylglycerophosphate phosphohydrolase | H2O + 0.02 phosphatidylglycerophosphate → 0.02 phosphatidylglycerol + Phosphate | cytosol | - | pgpA [PA4050] | -
cardiolipin synthase reversible | 0.04 phosphatidylglycerol ⇌ 0.02 cardiolipin + Glycerol | cytosol | - | cls [PA5394] | -
cardiolipin synthetase | 0.02 CDPdiacylglycerol + 0.02 phosphatidylglycerol → 0.02 cardiolipin + CMP + H+ | cytosol | - | PA2155 | -
CDPdiacylglycerol-serine O-phosphatidyltransferase reversible | 0.02 CDPdiacylglycerol + L-Serine ⇌ CMP + H+ + 0.02 phosphatidylserine | cytosol | - | pssA [PA4693] | -
phosphatidylserine decarboxylase | 0.02 phosphatidylserine → CO2 + 0.02 phosphatidylethanolamine | cytosol | - | psd [PA4957] | -
Hexadecanoyl-[acyl-carrier protein]:malonyl-CoA  C-acyltransferase | NAD+ + Palmitoyl-ACP (n-C16:0ACP) ⇌ H+ + Hexadecenoyl-ACP (n-C16:1ACP) + NADH | cytosol | - | fabI [PA1806] | -
Pseudomonas lipid A reaction 2 | Pseudomonas aeruginosa Lipid A precursor + 2 Dodecanoyl-ACP (n-C12:0ACP) → 2 acyl carrier protein + Pseudomonas aeruginosa Lipid A | cytosol | - | PA3242 | -
Pseudomonas UDP-3-O-(acyl)glucosamine acyltransferase | (R)-3-Hydroxydodecanoyl-[acyl-carrier protein] + UDP-3-O-(3OH-C10:0)-D-glucosamine → acyl carrier protein + UDP-2-NH-(3OH-C12:0),3-O-(3OH-C10:0)glucosamine + H+ | cytosol | - | lpxD [PA3646] | -
pseudomonas Lipid A disaccaride synthase | Pseudomonas aeruginosa Lipid X + UDP-2-NH-(3OH-C12:0),3-O-(3OH-C10:0)glucosamine → Pseudomonas Lipid A Disaccharide + H+ + UDP | cytosol | - | lpxB [PA3643] | -
Pseudomonas Tetraacyldisaccharide 4'kinase | Pseudomonas Lipid A Disaccharide + ATP → Pseudomonas aeruginosa Lipid A precursor + ADP + H+ | cytosol | - | lpxK [PA2981] | -
UDP-sugar hydrolase | UDP-2-NH-(3OH-C12:0),3-O-(3OH-C10:0)glucosamine + H2O → Pseudomonas aeruginosa Lipid X + 2 H+ + UMP | cytosol | - | - | -
N-(3-oxo-dodecanoyl)-L-homoserine lactone synthase | 3-Oxododecanoyl-[acyl-carrier protein] + S-Adenosyl-L-methionine → 5-Methylthioadenosine + acyl carrier protein + H+ + N-(3-oxo-dodecanoyl)-L-homoserine lactone | cytosol | - | lasI [PA1432] | -
3-oxo-C12-homoserine lactone acylase | H2O + N-(3-oxo-dodecanoyl)-L-homoserine lactone → 3-oxo-dodecanoate + H+ + homoserine lactone | cytosol | - | pvdQ [PA2385] | -
homoserine lactonase | H2O + homoserine lactone → L-Homoserine | cytosol | - | - | -
(3R)-3-Hydroxydecanoyl-[acyl-carrier-protein]:NADP+ oxidoreductase | 3-Oxodecanoyl-[acyl-carrier protein] + H+ + NADPH ⇌ (3R)-3-Hydroxydecanoyl-[acyl-carrier protein] + NADP+ | cytosol | - | fabA [PA1610] | -
acyl-[acyl-carrier-protein]-UDP-N-acetylglucosamine O-acyltransferase | (3R)-3-Hydroxydecanoyl-[acyl-carrier protein] + UDP-N-acetyl-D-glucosamine → acyl carrier protein + UDP-3-O-(3OH-C10:0)-N-acetylglucosamine | cytosol | - | lpxA [PA3644] | -
UDP-3-0-acyl N-acetylglucosamine deacetylase | UDP-3-O-(3OH-C10:0)-N-acetylglucosamine + H2O → UDP-3-O-(3OH-C10:0)-D-glucosamine + Acetate | cytosol | - | lpxC [PA4406] | -
rhamnosyltransferase chain A | (3R)-3-Hydroxydecanoyl-[acyl-carrier protein] + CoA → (S)-3-Hydroxydecanoyl-CoA + acyl carrier protein | cytosol | - | rhlA [PA3479] | -
poly(3-hydroxyalkanoic acid) synthase | 2 (S)-3-Hydroxydecanoyl-CoA → beta-hydroxydecanoyl-beta-hydroxydecanoyl-S-CoA + CoA | cytosol | - | phaC1 [PA5056] or phaC2 [PA5058] | -
unknown enzyme | beta-hydroxydecanoyl-beta-hydroxydecanoyl-S-CoA + H2O → 3-hydroxydecanoyl-3-hydroxydecanoate + CoA | cytosol | - | - | -
rhamnosyltransferase chain B | 3-hydroxydecanoyl-3-hydroxydecanoate + dTDP-4-dehydro-6-deoxy-L-mannose + H+ → dTDP + L-rhamnosyl-3-hydroxydecanoyl-3-hydroxydecanoate | cytosol | - | rhlB [PA3478] | -
rhamnosyltransferase 2 | dTDP-4-dehydro-6-deoxy-L-mannose + H+ + L-rhamnosyl-3-hydroxydecanoyl-3-hydroxydecanoate → dTDP + L-rhamnosyl-Lrhamnosyl-3-hydroxydecanoyl-3-hydroxydecanoate | cytosol | - | rhlC [PA1130] | -